SynGO synapse annotation of Eps15l1
GO-CAM causal activity model. Organism: Mus musculus.
Rationale: Figure S2: "By immunofluorescence analysis of the hippocampus in adult mouse brain sections, both EPS15 and EPS15L1 localized to neurons, and EPS15 also showed substantial staining in cells with astrocytic morphology (Fig S2C). Of interest, EPS15L1 showed co-localization with synaptophysin, a presynaptic marker, whereas EPS15 did not (Fig S2C). This was further corroborated by a biochemical fractionation of adult mouse brain in which we compared the total homogenate (H) to the synaptosomal fraction and to the postsynaptic density. Of the several endocytic proteins tested, EPS15L1 was the sole one clearly enriched in the synaptosomal fraction (marginal enrichment was also detected for dynamin and AP2; Fig S2D)." Figure 2: "thus, we proceeded with an ultrastructural analysis of Eps15L1-KO neurons. We detected a reduction of synaptic vesicles in Eps15L1-KO synapses of about 50%, although synapses from Eps15-KO were comparable with WT (Fig 2D). The number of docked/ tethered vesicles was also significantly decreased in Eps15L1-KO synapses (Fig 2E)." "To test whether the absence of evident phenotypes in the dye uptake assay was due to the up-regulation of compensatory bulk endocytosis, we measured by EM the number of vesicles with a diameter higher than 80 nm, as bulk endocytosis is typically characterized by large invaginations of the plasma membrane which then fission to form endosomal-like compartments (Cousin, 2009; Saheki & De Camilli, 2012). Under steady state conditions, we did not observe differences in the number of this type of vesicles (Fig 2F). However, when we followed HRP uptake upon depolarization with 50 mM KCl (Fig 2G, left), we observed a significant increase in large HRP-positive structures in Eps15L1-KO neurons (Fig 2G, center and right), suggesting that bulk endocytosis is indeed more active in these cells.". Experimental description: "Figure 1. Eps15L1-KO mice are neonatal lethal."
Gene products: Eps15l1

Annotated activities:
1. activity of Eps15l1 [cell fractionation, confocal microscopy, electron microscopy, knockout, qualitative western immunoblotting: PMID 30692166]
   occurs in: presynapse (part of hippocampal formation) [PMID 30692166]